Ortholog: exocyst complex component 2
KEGG ortholog K17637
Symbol: EXOC2, SEC5

Pathways
  Ras signaling pathway (map04014)
  Salmonella infection (map05132)

Diseases
  Neurodevelopmental disorder with dysmorphic facies (H02535)

Functional classification
  KEGG Orthology (KO) > Brite Hierarchies > Protein families: genetic information processing > Membrane trafficking
  Membrane trafficking > Exocytosis > Tethering complex > Exocyst complex

Genes in model organisms
  Homo sapiens (human): EXOC2
  Mus musculus (house mouse): Exoc2
  Drosophila melanogaster (fruit fly): Sec5
  Caenorhabditis elegans (nematode): sec-5
  Saccharomyces cerevisiae (budding yeast): SEC5
  Arabidopsis thaliana (thale cress): SEC5B, SEC5A
  Rattus norvegicus (rat): Exoc2
  Danio rerio (zebrafish): exoc2
  Oryza sativa japonica (Japanese rice): 4335834

Cross-references
  TC: 1.F.2.1

References
  Hsu SC et al. The exocyst complex in polarized exocytosis. Int Rev Cytol 233:243-65 (2004) doi:10.1016/S0074-7696(04)33006-8
  Sjolinder M et al. DelGEF, a homologue of the Ran guanine nucleotide exchange factor RanGEF, binds to the exocyst component Sec5 and modulates secretion. FEBS Lett 532:211-5 (2002) doi:10.1016/s0014-5793(02)03677-3
